Acetaminophen (part 8 of 8)
Homo sapiens, Comparative Toxicogenomics Database, MeSH D000082

- [Acetaminophen affects glucose metabolic process] which affects L-serine biosynthetic process, in Hep G2 Cells (PMID 30552463)
- [Acetaminophen affects glucose metabolic process] which results in decreased abundance of 3-phosphoglycerate, in Hep G2 Cells (PMID 30552463)
- [Acetaminophen affects glucose metabolic process] which results in decreased abundance of Acetyl Coenzyme A, in Hep G2 Cells (PMID 30552463)
- [Acetaminophen affects glucose metabolic process] which results in decreased abundance of Phosphoenolpyruvate, in Hep G2 Cells (PMID 30552463)
- [Acetaminophen affects glucose metabolic process] which results in decreased abundance of Pyruvic Acid, in Hep G2 Cells (PMID 30552463)
- [Acetaminophen affects glucose metabolic process] which results in increased abundance of Lactic Acid, in Hep G2 Cells (PMID 30552463)
- [Acetaminophen affects tricarboxylic acid cycle] which results in increased glutamine biosynthetic process, in Hep G2 Cells (PMID 30552463)
- Acetaminophen affects glutathione biosynthetic process, in Hepatocytes (PMID 24912781)
- Acetaminophen affects glutathione biosynthetic process, in Cells, Cultured (PMID 24912781)
- Acetaminophen analog results in decreased glutathione biosynthetic process, in Hepatocytes, Cells, Cultured (PMID 28919358)
- Acetaminophen results in decreased glutathione biosynthetic process, in Hepatocytes, Cells, Cultured (PMID 28919358)
- Acetaminophen results in increased glutathione biosynthetic process, in Hep G2 Cells (PMID 30552463)
- Acetaminophen affects glutathione metabolic process, in Hepatocytes, Cell Line, Tumor (PMID 26921665)
- Acetaminophen affects glutathione metabolic process, in Hep G2 Cells (PMID 28984147)
- Acetaminophen affects glutathione metabolic process, in Liver, Cell Line (PMID 35662663)
- Acetaminophen affects glutathione metabolic process, in Hepatocytes, Cell Line (PMID 36150480)
- [Acetaminophen affects glutathione metabolic process] which results in decreased abundance of Glutathione, in Hepatocytes, Cell Line, Tumor (PMID 26921665)
- [Acetaminophen affects glutathione metabolic process] which results in decreased abundance of Glutathione, in Hep G2 Cells (PMID 26801986, 28984147)
- [Acetaminophen affects glutathione metabolic process] which results in decreased abundance of Glutathione, in Liver, Cell Line (PMID 35662663)
- [Acetaminophen affects glutathione metabolic process] which results in decreased abundance of Glutathione, in Hepatocytes, Cell Line (PMID 36150480)
- Acetaminophen results in decreased glutathione metabolic process, in Hepatocytes, Cell Line, Tumor (PMID 26739624)
- [Acetaminophen results in decreased glutathione metabolic process] which results in decreased abundance of Glutathione, in Hepatocytes, Cell Line, Tumor (PMID 26739624)
- Acetylcysteine inhibits the reaction [[Acetaminophen affects glutathione metabolic process] which results in decreased abundance of Glutathione], in Hep G2 Cells (PMID 26801986)
- carvacrol inhibits the reaction [[Acetaminophen affects glutathione metabolic process] which results in decreased abundance of Glutathione], in Hep G2 Cells (PMID 26801986)
- celastrol inhibits the reaction [[Acetaminophen affects glutathione metabolic process] which results in decreased abundance of Glutathione], in Hep G2 Cells (PMID 28984147)
- kaempferol analog inhibits the reaction [[Acetaminophen affects glutathione metabolic process] which results in decreased abundance of Glutathione], in Hepatocytes, Cell Line (PMID 36150480)
- stearic acid promotes the reaction [Acetaminophen affects glutathione metabolic process], in Hepatocytes, Cell Line, Tumor (PMID 26739624)
- stearic acid promotes the reaction [[Acetaminophen affects glutathione metabolic process] which results in decreased abundance of Glutathione], in Hepatocytes, Cell Line, Tumor (PMID 26739624)
- Thymol inhibits the reaction [[Acetaminophen affects glutathione metabolic process] which results in decreased abundance of Glutathione], in Hep G2 Cells (PMID 26801986)
- Triiodothyronine inhibits the reaction [[Acetaminophen affects glutathione metabolic process] which results in decreased abundance of Glutathione], in Liver, Cell Line (PMID 35662663)
- Acetaminophen results in decreased glutathione peroxidase activity, in Hep G2 Cells (PMID 28984147)
- celastrol inhibits the reaction [Acetaminophen results in decreased glutathione peroxidase activity], in Hep G2 Cells (PMID 28984147)
- Acetaminophen results in increased histone H3-K27 trimethylation, in Germ Cells, Cell Line, Tumor (PMID 29665328)
- Acetaminophen results in increased lactate biosynthetic process, in Hep G2 Cells (PMID 30552463)
- Acetaminophen results in increased lactate dehydrogenase activity, in Hepatocytes, Cells, Cultured (PMID 24685772)
- Acetaminophen results in increased lactate dehydrogenase activity, in Hepatocytes, Cell Line (PMID 29694836)
- allyl methyl sulfide inhibits the reaction [Acetaminophen results in increased lactate dehydrogenase activity], in Hepatocytes, Cell Line (PMID 29694836)
- allyl sulfide analog inhibits the reaction [Acetaminophen results in increased lactate dehydrogenase activity], in Hepatocytes, Cell Line (PMID 29694836)
- allyl sulfide promotes the reaction [Acetaminophen results in increased lactate dehydrogenase activity], in Hepatocytes, Cell Line (PMID 29694836)
- Acetaminophen results in increased lactic acid secretion, in Hep G2 Cells (PMID 30552463)
- [Acetaminophen results in increased activity of GPT protein] which results in increased L-alanine:2-oxoglutarate aminotransferase activity, in Liver, Serum (PMID 38521541)
- KRT18 protein affects the reaction [Acetaminophen results in increased L-alanine:2-oxoglutarate aminotransferase activity], in Liver, Serum (PMID 38521541)
- Acetaminophen results in increased L-aspartate:2-oxoglutarate aminotransferase activity, in Liver, Cell Line (PMID 35662663)
- Acetaminophen results in increased L-aspartate:2-oxoglutarate aminotransferase activity, in Hepatocytes, Cell Line (PMID 36150480)
- kaempferol analog inhibits the reaction [Acetaminophen results in increased L-aspartate:2-oxoglutarate aminotransferase activity], in Hepatocytes, Cell Line (PMID 36150480)
- Triiodothyronine inhibits the reaction [Acetaminophen results in increased L-aspartate:2-oxoglutarate aminotransferase activity], in Liver, Cell Line (PMID 35662663)
- Acetaminophen affects lipid catabolic process, in Hep G2 Cells (PMID 28984147)
- [Acetaminophen affects lipid catabolic process] which results in increased abundance of Malondialdehyde, in Hep G2 Cells (PMID 28984147)
- celastrol inhibits the reaction [[Acetaminophen affects lipid catabolic process] which results in increased abundance of Malondialdehyde], in Hep G2 Cells (PMID 28984147)
- Acetaminophen results in decreased membrane lipid catabolic process, in Erythrocytes, Membranes (PMID 9703209)
- [Acetaminophen results in increased membrane lipid catabolic process] which results in increased abundance of Malondialdehyde, in Hep G2 Cells (PMID 26801986)
- Acetylcysteine inhibits the reaction [[Acetaminophen results in increased membrane lipid catabolic process] which results in increased abundance of Malondialdehyde], in Hep G2 Cells (PMID 26801986)
- carvacrol inhibits the reaction [[Acetaminophen results in increased membrane lipid catabolic process] which results in increased abundance of Malondialdehyde], in Hep G2 Cells (PMID 26801986)
- Thymol inhibits the reaction [[Acetaminophen results in increased membrane lipid catabolic process] which results in increased abundance of Malondialdehyde], in Hep G2 Cells (PMID 26801986)
- [Acetaminophen co-treated with Glucose deficiency co-treated with Galactose] results in decreased mitochondrial ATP synthesis coupled electron transport, in Hep G2 Cells (PMID 25746382)
- [Acetaminophen co-treated with [ferric nitrate results in increased abundance of Iron]] results in increased mitochondrial depolarization, in Hep G2 Cells, Mitochondrial Membranes (PMID 31678598)
- Rifampin inhibits the reaction [[Acetaminophen co-treated with [ferric nitrate results in increased abundance of Iron]] results in increased mitochondrial depolarization], in Hep G2 Cells, Mitochondrial Membranes (PMID 31678598)
- Acetaminophen affects mitotic cell cycle process, in Fetus, Cell Line, Transformed (PMID 33971260)
- [Acetaminophen affects mitotic cell cycle process] which results in decreased mitotic S phase, in Fetus, Cell Line, Transformed (PMID 33971260)
- [Caffeine co-treated with Acetaminophen] affects mitotic cell cycle process, in Fetus, Cell Line, Transformed (PMID 33971260)
- [[Caffeine co-treated with Acetaminophen] affects mitotic cell cycle process] which results in decreased mitotic S phase, in Fetus, Cell Line, Transformed (PMID 33971260)
- Acetaminophen results in increased negative regulation of cell population proliferation, in Induced Pluripotent Stem Cells (PMID 32949729)
- Acetaminophen results in increased negative regulation of cell population proliferation, in Neural Stem Cells (PMID 32949729)
- Acetaminophen results in increased negative regulation of cell population proliferation, in Hep G2 Cells (PMID 26801986, 33811995)
- Acetylcysteine inhibits the reaction [Acetaminophen results in increased negative regulation of cell population proliferation], in Hep G2 Cells (PMID 26801986)
- carvacrol inhibits the reaction [Acetaminophen results in increased negative regulation of cell population proliferation], in Hep G2 Cells (PMID 26801986)
- Thymol inhibits the reaction [Acetaminophen results in increased negative regulation of cell population proliferation], in Hep G2 Cells (PMID 26801986)
- Acetaminophen results in increased negative regulation of glutathione peroxidase activity, in Hep G2 Cells (PMID 31385618)
- N-acetylsphingosine promotes the reaction [Acetaminophen results in increased negative regulation of glutathione peroxidase activity], in Hep G2 Cells (PMID 31385618)
- oltipraz inhibits the reaction [Acetaminophen results in increased negative regulation of glutathione peroxidase activity], in Hep G2 Cells (PMID 31385618)
- Acetaminophen results in increased negative regulation of oxygen metabolic process, in Hepatocytes, Cell Line, Tumor (PMID 35748891)
- Acetaminophen results in increased negative regulation of protein localization to nucleus, in Kidney Tubules, Proximal, Epithelial Cells, Cell Line, Transformed (PMID 35243748)
- [Acetaminophen results in increased negative regulation of protein localization to nucleus] which affects the localization of NFE2L2 protein, in Kidney Tubules, Proximal, Epithelial Cells, Cell Line, Transformed (PMID 35243748)
- Curcumin inhibits the reaction [Acetaminophen results in increased negative regulation of protein localization to nucleus], in Kidney Tubules, Proximal, Epithelial Cells, Cell Line, Transformed (PMID 35243748)
- Curcumin inhibits the reaction [[Acetaminophen results in increased negative regulation of protein localization to nucleus] which affects the localization of NFE2L2 protein], in Kidney Tubules, Proximal, Epithelial Cells, Cell Line, Transformed (PMID 35243748)
- tanshinone inhibits the reaction [Acetaminophen results in increased negative regulation of protein localization to nucleus], in Kidney Tubules, Proximal, Epithelial Cells, Cell Line, Transformed (PMID 35243748)
- tanshinone inhibits the reaction [[Acetaminophen results in increased negative regulation of protein localization to nucleus] which affects the localization of NFE2L2 protein], in Kidney Tubules, Proximal, Epithelial Cells, Cell Line, Transformed (PMID 35243748)
- Acetaminophen results in increased negative regulation of superoxide dismutase activity, in Hep G2 Cells (PMID 26801986, 31385618)
- Acetylcysteine inhibits the reaction [Acetaminophen results in increased negative regulation of superoxide dismutase activity], in Hep G2 Cells (PMID 26801986)
- carvacrol inhibits the reaction [Acetaminophen results in increased negative regulation of superoxide dismutase activity], in Hep G2 Cells (PMID 26801986)
- N-acetylsphingosine promotes the reaction [Acetaminophen results in increased negative regulation of superoxide dismutase activity], in Hep G2 Cells (PMID 31385618)
- oltipraz inhibits the reaction [Acetaminophen results in increased negative regulation of superoxide dismutase activity], in Hep G2 Cells (PMID 31385618)
- Thymol inhibits the reaction [Acetaminophen results in increased negative regulation of superoxide dismutase activity], in Hep G2 Cells (PMID 26801986)
- Acetaminophen affects the reaction [[Tetradecanoylphorbol Acetate results in increased neutrophic extracellular trap formation] which results in increased neutrophil extracellular trap], in Neutrophils (PMID 39428054)
- Acetaminophen results in increased nuclear fragmentation involved in apoptotic nuclear change, in Liver, Cell Line, Tumor (PMID 29458164)
- Acetaminophen results in decreased pentose-phosphate shunt, in Hep G2 Cells (PMID 30552463)
- Acetaminophen results in decreased plasma membrane organization, in Hep G2 Cells, Cell Membrane (PMID 28984147)
- celastrol inhibits the reaction [Acetaminophen results in decreased plasma membrane organization], in Hep G2 Cells, Cell Membrane (PMID 28984147)
- Acetaminophen results in increased positive regulation of apoptotic process, in Hep G2 Cells (PMID 28762043)
- Acetaminophen results in decreased positive regulation of ATP biosynthetic process, in Hepatocytes, Cell Line, Tumor (PMID 26739624, 26921665)
- [Acetaminophen results in decreased positive regulation of ATP biosynthetic process] which results in decreased abundance of Adenosine Triphosphate, in Hepatocytes, Cell Line, Tumor (PMID 26739624)
- AICA ribonucleotide inhibits the reaction [Acetaminophen results in decreased positive regulation of ATP biosynthetic process], in Hepatocytes, Cell Line, Tumor (PMID 26739624)
- AICA ribonucleotide inhibits the reaction [[Acetaminophen results in decreased positive regulation of ATP biosynthetic process] which results in decreased abundance of Adenosine Triphosphate], in Hepatocytes, Cell Line, Tumor (PMID 26739624)
- Chlormethiazole inhibits the reaction [Acetaminophen results in decreased positive regulation of ATP biosynthetic process], in Hepatocytes, Cell Line, Tumor (PMID 26739624)
- Chlormethiazole inhibits the reaction [[Acetaminophen results in decreased positive regulation of ATP biosynthetic process] which results in decreased abundance of Adenosine Triphosphate], in Hepatocytes, Cell Line, Tumor (PMID 26739624)
- Metformin inhibits the reaction [Acetaminophen results in decreased positive regulation of ATP biosynthetic process], in Hepatocytes, Cell Line, Tumor (PMID 26739624)
- Metformin inhibits the reaction [[Acetaminophen results in decreased positive regulation of ATP biosynthetic process] which results in decreased abundance of Adenosine Triphosphate], in Hepatocytes, Cell Line, Tumor (PMID 26739624)
- stearic acid promotes the reaction [Acetaminophen results in decreased positive regulation of ATP biosynthetic process], in Hepatocytes, Cell Line, Tumor (PMID 26739624)
- stearic acid promotes the reaction [[Acetaminophen results in decreased positive regulation of ATP biosynthetic process] which results in decreased abundance of Adenosine Triphosphate], in Hepatocytes, Cell Line, Tumor (PMID 26739624)
- 2-(2-amino-3-methoxyphenyl)-4H-1-benzopyran-4-one inhibits the reaction [Chlorogenic Acid inhibits the reaction [Acetaminophen results in increased positive regulation of cell death]], in Liver, Hepatocytes, Cell Line (PMID 29136249)
- Acetaminophen results in increased positive regulation of cell death, in Hep G2 Cells (PMID 25860621, 26706816)
- Acetaminophen results in increased positive regulation of cell death, in Hepatocytes, Cell Line (PMID 25512232)
- Acetaminophen results in increased positive regulation of cell death, in Liver, Hepatocytes, Cell Line (PMID 29136249)
- Acetaminophen results in increased positive regulation of cell death, in Liver, Hepatocytes (PMID 27792760)
- AICA ribonucleotide inhibits the reaction [Acetaminophen results in increased positive regulation of cell death], in Liver, Hepatocytes (PMID 27792760)
- Chlorogenic Acid inhibits the reaction [Acetaminophen results in increased positive regulation of cell death], in Liver, Hepatocytes, Cell Line (PMID 29136249)
- [[CYP2E1 protein co-treated with CYP1A2 protein] results in increased susceptibility to Acetaminophen] which results in increased positive regulation of cell death, in Hep G2 Cells (PMID 28762043)
- CYP2E1 protein promotes the reaction [Acetaminophen results in increased positive regulation of cell death], in Hep G2 Cells (PMID 28762043)
- CYP3A4 protein promotes the reaction [Acetaminophen results in increased positive regulation of cell death], in Hep G2 Cells (PMID 26706816)
- diminutol inhibits the reaction [Chlorogenic Acid inhibits the reaction [Acetaminophen results in increased positive regulation of cell death]], in Liver, Hepatocytes, Cell Line (PMID 29136249)
- U 0126 inhibits the reaction [Chlorogenic Acid inhibits the reaction [Acetaminophen results in increased positive regulation of cell death]], in Liver, Hepatocytes, Cell Line (PMID 29136249)
- zinc protoporphyrin inhibits the reaction [Chlorogenic Acid inhibits the reaction [Acetaminophen results in increased positive regulation of cell death]], in Liver, Hepatocytes, Cell Line (PMID 29136249)
- Acetaminophen results in increased positive regulation of cytosolic calcium ion concentration, in Hep G2 Cells (PMID 28762043)
- Acetaminophen results in increased positive regulation of lipid catabolic process, in Hep G2 Cells (PMID 39952301)
- magnolin inhibits the reaction [Acetaminophen results in increased positive regulation of lipid catabolic process], in Hep G2 Cells (PMID 39952301)
- Acetaminophen results in decreased positive regulation of mitochondrial membrane potential, in Hep G2 Cells (PMID 28762043)
- Acetaminophen results in increased positive regulation of reactive oxygen species biosynthetic process, in Hep G2 Cells (PMID 28762043)
- Acetaminophen results in increased positive regulation of reactive oxygen species biosynthetic process, in Liver, Hepatocytes, Cell Line (PMID 29136249)
- Chlorogenic Acid inhibits the reaction [Acetaminophen results in increased positive regulation of reactive oxygen species biosynthetic process], in Liver, Hepatocytes, Cell Line (PMID 29136249)
- [CYP2E1 protein co-treated with CYP1A2 protein] promotes the reaction [Acetaminophen results in increased positive regulation of reactive oxygen species biosynthetic process], in Hep G2 Cells (PMID 28762043)
- GSTM1 protein inhibits the reaction [[CYP2E1 protein co-treated with CYP1A2 protein] promotes the reaction [Acetaminophen results in increased positive regulation of reactive oxygen species biosynthetic process]], in Hep G2 Cells (PMID 28762043)
- Acetaminophen results in increased positive regulation of superoxide anion generation, in Hep G2 Cells, Mitochondria (PMID 28762043)
- [CYP2E1 protein co-treated with CYP1A2 protein] promotes the reaction [Acetaminophen results in increased positive regulation of superoxide anion generation], in Hep G2 Cells, Mitochondria (PMID 28762043)
- GSTM1 protein inhibits the reaction [[CYP2E1 protein co-treated with CYP1A2 protein] promotes the reaction [Acetaminophen results in increased positive regulation of superoxide anion generation]], in Hep G2 Cells, Mitochondria (PMID 28762043)
- Acetaminophen inhibits the reaction [[Mustard Gas results in increased prostaglandin biosynthetic process] which results in increased abundance of Dinoprostone], in Epidermis, Keratinocytes, Cell Line (PMID 31048000)
- Acetaminophen results in increased protein modification process, in Serum (PMID 30447259)
- Acetaminophen results in increased protein modification process, in Hepatocytes, Cell Line, Tumor (PMID 30447259)
- Acetaminophen results in increased protein oxidation, in Hep G2 Cells (PMID 28984147)
- celastrol inhibits the reaction [Acetaminophen results in increased protein oxidation], in Hep G2 Cells (PMID 28984147)
- [Acetaminophen co-treated with [ferric nitrate results in increased abundance of Iron]] results in increased reactive oxygen species biosynthetic process, in Hep G2 Cells, Intracellular Space (PMID 31678598)
- Rifampin inhibits the reaction [[Acetaminophen co-treated with [ferric nitrate results in increased abundance of Iron]] results in increased reactive oxygen species biosynthetic process], in Hep G2 Cells, Intracellular Space (PMID 31678598)
- Acetaminophen affects reactive oxygen species metabolic process, in Fetus, Cell Line, Transformed (PMID 33971260)
- Acetaminophen affects reactive oxygen species metabolic process, in Liver, Cell Line (PMID 35662663)
- Acetaminophen affects reactive oxygen species metabolic process, in Hepatocytes, Cell Line (PMID 36150480)
- [Acetaminophen affects reactive oxygen species metabolic process] which results in increased abundance of Reactive Oxygen Species, in Fetus, Cell Line, Transformed (PMID 33971260)
- [Acetaminophen affects reactive oxygen species metabolic process] which results in increased abundance of Reactive Oxygen Species, in Liver, Cell Line (PMID 35662663)
- [Acetaminophen affects reactive oxygen species metabolic process] which results in increased abundance of Reactive Oxygen Species, in Hepatocytes, Cell Line (PMID 36150480)
- Acetaminophen inhibits the reaction [[Tetradecanoylphorbol Acetate results in increased reactive oxygen species metabolic process] which results in increased abundance of Reactive Oxygen Species], in Neutrophils (PMID 39428054)
- Acetaminophen results in increased reactive oxygen species metabolic process, in Chorion, Cell Line, Tumor (PMID 24631341)
- Acetaminophen results in increased reactive oxygen species metabolic process, in Hep G2 Cells (PMID 25704631)
- Acetaminophen results in increased reactive oxygen species metabolic process, in Hepatocytes, Cell Line, Tumor (PMID 39827450)
- [Acetaminophen results in increased reactive oxygen species metabolic process] which results in increased abundance of Reactive Oxygen Species, in Hepatocytes, Cell Line, Tumor (PMID 39827450)
- Acetylcysteine inhibits the reaction [[Acetaminophen affects reactive oxygen species metabolic process] which results in increased abundance of Reactive Oxygen Species], in Fetus, Cell Line, Transformed (PMID 33971260)
- Acetylcysteine inhibits the reaction [Caffeine promotes the reaction [[Acetaminophen affects reactive oxygen species metabolic process] which results in increased abundance of Reactive Oxygen Species]], in Fetus, Cell Line, Transformed (PMID 33971260)
- Caffeine promotes the reaction [[Acetaminophen affects reactive oxygen species metabolic process] which results in increased abundance of Reactive Oxygen Species], in Fetus, Cell Line, Transformed (PMID 33971260)
- kaempferol analog inhibits the reaction [[Acetaminophen affects reactive oxygen species metabolic process] which results in increased abundance of Reactive Oxygen Species], in Hepatocytes, Cell Line (PMID 36150480)
- Triiodothyronine inhibits the reaction [[Acetaminophen affects reactive oxygen species metabolic process] which results in increased abundance of Reactive Oxygen Species], in Liver, Cell Line (PMID 35662663)
- Acetaminophen affects regulation of ATP metabolic process, in Hep G2 Cells (PMID 25746382)
- [Acetaminophen affects regulation of ATP metabolic process] which results in increased abundance of Adenosine Triphosphate, in Hep G2 Cells (PMID 25746382)
- Acetaminophen affects regulation of cell size, in Human Umbilical Vein Endothelial Cells (PMID 39032760)
- Acetaminophen results in increased regulation of heart rate, in Cardiovascular System (PMID 21098520)
- Acetaminophen affects regulation of mitochondrial membrane potential, in Fetus, Cell Line, Transformed, Mitochondria (PMID 33971260)
- Acetylcysteine inhibits the reaction [Acetaminophen affects regulation of mitochondrial membrane potential], in Fetus, Cell Line, Transformed, Mitochondria (PMID 33971260)
- Acetylcysteine inhibits the reaction [Caffeine promotes the reaction [Acetaminophen affects regulation of mitochondrial membrane potential]], in Fetus, Cell Line, Transformed, Mitochondria (PMID 33971260)
- Caffeine promotes the reaction [Acetaminophen affects regulation of mitochondrial membrane potential], in Fetus, Cell Line, Transformed, Mitochondria (PMID 33971260)
- Acetaminophen inhibits the reaction [Tetradecanoylphorbol Acetate results in increased respiratory burst], in Neutrophils (PMID 39428054)
- Acetaminophen results in increased response to oxidative stress, in Brain, Cell Line, Tumor (PMID 17245372)
- Acetaminophen results in increased response to paracetamol, in Hepatocytes, Cells, Cultured (PMID 23728527)
- Acetaminophen affects the reaction [[Tetradecanoylphorbol Acetate affects superoxide anion generation] which results in increased abundance of Superoxides], in HL-60 Cells (PMID 36184561)
- Acetaminophen results in increased superoxide dismutase activity, in Liver, Cell Line (PMID 35662663)
- Triiodothyronine inhibits the reaction [Acetaminophen results in increased superoxide dismutase activity], in Liver, Cell Line (PMID 35662663)
- Acetaminophen affects tricarboxylic acid cycle, in Hep G2 Cells (PMID 30552463)
- Acetaminophen affects urea cycle, in Hepatocytes, Cells, Cultured (PMID 24685772)
- [Rifampin co-treated with Acetaminophen] affects urea cycle, in Hepatocytes, Cells, Cultured (PMID 24685772)
- Acetaminophen results in increased wound healing, spreading of cells, in Human Umbilical Vein Endothelial Cells (PMID 39032760)
- [Methylcholanthrene results in increased xenobiotic metabolic process] which results in increased chemical synthesis of Acetaminophen, in Hepatocytes, Cell Line, Tumor (PMID 18347083)
